Schematic view of the main neuronal Ca2+ players
Calcium, Dopamine and Neuronal Calcium Sensor 1: Their Contribution to Parkinson’s Disease. Cristina Catoni, et al. Front Mol Neurosci. 2019;12:55. PMC6440390, F1

Schematic view of the main neuronal Ca2+ players. Many Ca2+ transport proteins contribute to Ca2+ handling: the inositol 1,4,5-trisphosphate receptor (InsP3R), the ryanodine receptor (RyR) at the sarco/endoplasmic reticulum (SR/ER) membranes, and the voltage (VOC), the receptor (ROC)-activated and the store-operated (SOC) Ca2+ channels of the plasma membrane. Ca2+ extrusion depends on the activity of the plasma membrane Ca2+ ATPase (PMCA) and the plasma membrane Na+/Ca2+ exchanger (NCX). Ca2+ reuptake in the intracellular stores is operated by the ER/SR Ca2+ ATPase (SERCA) and the secretory pathway Ca2+ ATPase (SPCA) of the Golgi apparatus. The mitochondrial Ca2+ handling systems and the cytosolic Ca2+-binding/buffering proteins are indicated. MCU, mitochondrial Ca2+ uniporter. NCLX, mitochondrial Na+/Ca2+ exchanger. VDAC, voltage-dependent anion channels. MPTP, mitochondrial permeability transition pore. CaM, calmodulin. CR, calretinin. CB-28K, calbindin D-28K. NCS-1, Neuronal Calcium Sensor 1.
